3-carboxy-9-(methylsulfanyl)-2-oxononanoate (cpd34878) in ModelSEED biochemistry

formula C11H16O5S, charge -2, mass 260.304; SMILES CSCCCCCCC(C(=O)[O-])C(=O)C(=O)[O-]; InChIKey PBYOKOGRHHZTHQ-UHFFFAOYSA-L

Synonyms: 3-carboxy-9-(methylthio)-2-oxononanoate

MetaCyc CPD-19488

Formed in:
- NAD + 3-(6'-Methylthio)hexylmalate <=> NADH + H+ + 3-carboxy-9-(methylsulfanyl)-2-oxononanoate (rxn44471)
Consumed in:
- H+ + 3-carboxy-9-(methylsulfanyl)-2-oxononanoate => CO2 + 9-Methylthio-2-nonanoic acid (rxn44269)